A compound

Properties
- Formula: C9H17NO5Se
- Exact mass: 299.0272
- Mol weight: 298.21

Reactions
- Hydrogen selenide + N-Acetyl-D-galactosamine <=> this compound (R13281)

Pathways
- Selenocompound metabolism (map00450)

The compound described above: 1-Methylseleno-N-acetyl-D-galactosamine
KEGG compound C18893

Cross-references
- PubChem: 124489565
- ChEBI: 77010
